Adenosylcobalamin biosynthesis in Methanocorpusculum labreanum (strain ATCC 43576 / DSM 4855 / Z)

Class: Cofactor biosynthesis

Member: Putative cobalt transport protein CbiM 1, gene cbiM1 (Mlab_0380), UniProt A2SQF0
  Location: Cell membrane; Multi-pass membrane protein
  Function: Part of the energy-coupling factor (ECF) transporter complex CbiMNOQ involved in cobalt import.
  Evidence for the pathway: by sequence model
Member: Putative cobalt transport protein CbiM 2, gene cbiM2 (Mlab_1085), UniProt A2SSE8
  Location: Cell membrane; Multi-pass membrane protein
  Function: Part of the energy-coupling factor (ECF) transporter complex CbiMNOQ involved in cobalt import.
  Evidence for the pathway: by sequence model
Member: Putative fused cobalt transport protein CbiMQ, gene cbiMQ (Mlab_1073), UniProt A2SSD6
  Location: Cell membrane; Multi-pass membrane protein
  Function: Part of the energy-coupling factor (ECF) transporter complex CbiMNOQ involved in cobalt import.
